Automatic matches of the figure's words to Homo sapiens gene names (unchecked): CD40, NLRP12, MYD88, IRAK1, TRAF3, NLRX1, TRAF6, NLRC3, RELB

Caption: Schematic illustrating NLR attenuation of canonical and non-canonical NF-κB signaling. NF-κB is a master regulator of gene transcription and contributes to several hallmarks of cancer. NLRX1, NLRP12, and NLRC3 negatively regulate NF-κB signaling at multiple levels. NLRX1 interacts with and inhibits TRAF6 and the IKK complex resulting in the attenuation of NF-κB signaling following TLR stimulation. Likewise, NLRC3 was also shown to interact with TRAF6 and attenuate NF-κB signaling through a similar mechanism. NLRP12, has been shown to attenuate both the canonical NF-κB signaling pathway through modulating the phosphorylation of IRAK-1 and the non-canonical NF-κB pathway through interactions with TRAF3 and NIK.
Paper: Non-Inflammasome Forming NLRs in Inflammation and Tumorigenesis. Irving Coy Allen. Front Immunol. 2014;5:169. PMC4001041, F1
Pathway figure: Schematic illustrating NLR attenuation of canonical and non-canonical NFKB signaling
